Adefovir Dipivoxil Metabolism Pathway
Source: PathBank, through Pathway Commons. Organism: Homo sapiens.
The pairs below are inferred automatically from reactions and complexes. Any citations are for those, not for the pair itself.

Binary relations derived from the pathway's reactions:
- Each of AK1, AK2 catalyses a step that precedes the step catalysed by NME1, NME2.
- adefovir monophosphate is consumed under control of NME1, NME2.
- adefovir is consumed under control of AK1, AK2.
- G(8-O-4)G(8-O-4)S(8-5)G' is used to produce adefovir.
- adefovir is used to produce adefovir monophosphate.
- Each of AK1, AK2 controls production of adefovir monophosphate.

Genes (4): AK1, AK2, NME1, NME2
Small molecules (3): G(8-O-4)G(8-O-4)S(8-5)G'; adefovir; adefovir monophosphate